Reaction: H2O + 1-Alkyl-sn-glycero-3-phosphoethanolamine <-> Ethanolamine + 1-Alkyl-sn-glycero-3-phosphate (SABIO-RK)